AKT-mTOR signaling pathway showing rapamycin inhibition sites in astrocytomas
The Clinical and Prognostic Significance of Activated AKT-mTOR Pathway in Human Astrocytomas. Elias A. El Habr, et al. Neurol Res Int. 2012;2012:454957. PMC3316974, F1

Schematic representation of AKT-mTOR signaling pathway showing rapamycin inhibition sites in astrocytomas.

Candidate Homo sapiens genes, from OCR of the figure and alias matching: PTEN, TSC2, TSC1, MTOR
